MNXR159912: Long O-antigen consisting of 25 repeat units group O:38 to lipopolysaccharide ligase

Reaction: Extracellular lipopolysaccharide group O:38 with a long O antigen polysaccharide + undecaprenyl diphosphate = Periplasmic O antigen group O:38 polysaccharide with a long chain length (25 repeat units) + Core oligosaccharide lipid A
Not balanced or not checked.
Compounds:
- Extracellular lipopolysaccharide group O:38 with a long O antigen polysaccharide (MNXM1092117; biggM:LPS38__L)
- undecaprenyl diphosphate (MNXM1364680; chebi:53042), C55H92O7P2, charge 0, SMILES CC(C)=CCCC(C)=CCCC(C)=CCCC(C)=CCCC(C)=CCCC(C)=CCCC(C)=CCCC(C)=CCCC(C)=CCCC(C)=CCCC(C)=CCOP(=O)(O)OP(=O)(O)O
- Periplasmic O antigen group O:38 polysaccharide with a long chain length (25 repeat units) (MNXM1092325; biggM:OA38__L)
- Core oligosaccharide lipid A (MNXM47647; biggM:colipa), C176H307N2O100P4, charge -7, SMILES CCCCCCCCCCCCCC(=O)OC(CCCCCCCCCCC)CC(=O)OC1C(NC(=O)CC(CCCCCCCCCCC)OC(=O)CCCCCCCCCCC)C(OCC2OC(OP(=O)([O-])O)C(NC(=O)CC(O)CCCCCCCCCCC)C(OC(=O)CC(O)CCCCCCCCCCC)C2O)OC(COC2(C(=O)[O-])CC(OC3(C(=O)[O-])CC(OC4(C(=O)[O-])CC(O)C(O)C(C(O)CO)O4)C(OC4OC(C)C(O)C(O)C4O)C(C(O)CO)O3)C(OC3OC(C(O)CO)C(OP(=O)([O-])O)C(OC4OC(C(O)COC5OC(C(O)CO)C(O)C(O)C5O)C(OP(=O)([O-])O)C(OC5OC(COC6OC(CO)C(O)C(O)C6O)C(O)C(OC6OC(CO)C(O)C(O)C6OC6OC(COC7OC(C(O)CO)C(O)C(O)C7O)C(O)C(O)C6O)C5O)C4O)C3O)C(C(O)CO)O2)C1OP(=O)([O-])O

The same reaction in each source database:
- BiGG OA38LL (Long O-antigen consisting of 25 repeat units group O:38 to lipopolysaccharide ligase): H+ + Undecaprenyl diphosphate + Extracellular lipopolysaccharide group O:38 with a long O antigen polysaccharide = Core oligosaccharide lipid A + Periplasmic O antigen group O:38 polysaccharide with a long chain length (25 repeat units)
